Phosphatase: PTP4A1 (protein tyrosine phosphatase 4A1)
Species: Homo sapiens
Database: DEPOD

Protein substrates and sites (1):
- ATF7 (activating transcription factor 7): (in vitro); PMID 11278933
